Reaction: Sucrose + Dextran <-> D-Fructose + Dextran (SABIO-RK)

Lactobacillus hilgardii: dextransucrase (EC 2.4.1.5), gtf (E1UYR9). Source: Identification and characterization of a glucan-producing enzyme from Lactobacillus hilgardii TMW 1.828 involved in granule formation of water kefir (PMID 20510787).
  - Sucrose + Dextran => D-Fructose + Dextran; rate law Michaelis-Menten; recombinant; pH 4.6, 40 °C; concentration(unknown compound) 0.0005 to 0.0006 mg/ml, Km(Sucrose) 0.0385 M, concentration(Sucrose) 0.001 to 0.5 M
Streptococcus mutans: sucrose---1,6-alpha-glucan 3(6)-alpha-glucosyltransferase (EC 2.4.1.125).
  - Sucrose + Dextran => Dextran + D-Fructose; recombinant; pH 5.5, 37 °C; concentration(Sucrose) 0.0025 to 0.1 M, Km(Sucrose) 0.0022 M, concentration(Dextran) 5e-05 M
  - Sucrose + Dextran => Dextran + D-Fructose; recombinant; pH 5.5, 37 °C; concentration(Sucrose) 0.0025 to 0.2 M, Km(Dextran) 0.0016 ± 0.0002 M, concentration(Dextran) 0.5 to 5.1 mg/ml, Km(Sucrose) 0.0013 ± 0.0004 M
  - Dextran + Sucrose => D-Fructose + Dextran; recombinant; pH 5.5, 37 °C; Km(Dextran) 8.3e-05 ± 1.1e-05 M, concentration(Dextran) 0 to 0.16 mg/ml
  - Sucrose + Dextran => D-Fructose + Dextran; recombinant; pH 5.5, 37 °C; concentration(Dextran) 0 to 0.16 mg/ml, Km(Dextran) 8.3e-05 ± 1.1e-05 M
  - Sucrose + Dextran => Dextran + D-Fructose; recombinant; pH 5.5, 37 °C; concentration(Dextran) 0.5 to 5.1 mg/ml, Km(Sucrose) 0.0013 ± 0.0004 M, concentration(Sucrose) 0.0025 to 0.2 M, Km(Dextran) 0.0016 ± 0.0002 M
  - Dextran + Sucrose => D-Fructose + Dextran; recombinant; pH 6.5, 37 °C; Km(Sucrose) 0.0043 M, concentration(Sucrose) 0.0025 to 0.1 M, concentration(Dextran) 3.43e-05 M
  - Sucrose + Dextran => D-Fructose + Dextran; recombinant; pH 6.5, 37 °C; concentration(Sucrose) 0.0025 to 0.1 M, Km(Sucrose) 0.0172 M
  - Dextran + Sucrose => Dextran + D-Fructose; recombinant; pH 6.5, 37 °C; Km(Dextran) 7.1e-06 M, concentration(Sucrose) 0.0417 M, concentration(Dextran) 0 to 8.6e-05 M
Streptococcus mutans: sucrose---1,6-alpha-glucan 3(6)-alpha-glucosyltransferase (EC 2.4.1.125). Source: Purification and properties of Streptococcus mutans extracellular glucosyltransferase (PMID 6461359).
  - Dextran + Sucrose => D-Fructose + Dextran; recombinant; pH 5.5, 37 °C; concentration(Dextran) 0 to 3e-06 M, Km(Dextran) 3.1e-07 M, concentration(Sucrose) 0.02 M
  - Dextran + Sucrose => D-Fructose + Dextran; recombinant; pH 5.5, 37 °C; concentration(Dextran) 4e-06 to 0.0002 M, Km(Dextran) 4.2e-06 M, concentration(Sucrose) 0.02 M
Streptococcus mutans: dextransucrase (EC 2.4.1.5), gtfB (P08987), gtfC (P13470), gtfD (P49331). Source: Purification and properties of dextransucrase from Streptococcus mutans (PMID 4821094).
  - Dextran + Sucrose => Dextran + D-Fructose; rate law Competitive product inhibition; recombinant; pH 5.5, 37 °C; concentration(unknown compound) 0.066 mg/ml, concentration(Sucrose) 0.02 M, concentration(D-Fructose) 0.03 M, Ki(D-Fructose) 0.027 M, concentration(Dextran) 2e-05 M
Streptococcus mutans: dextransucrase (EC 2.4.1.5), gtfC (P13470), gtfB (P08987), gtfD (P49331). Source: Purification and properties of dextransucrase from Streptococcus mutans (PMID 4821094).
  - Dextran + Sucrose => Dextran + D-Fructose; rate law Michaelis-Menten; recombinant; pH 5.5, 37 °C; concentration(Dextran) 2e-05 M, concentration(Sucrose) 0 to 0.03 M, concentration(unknown compound) 0.08 mg/ml, Km(Sucrose) 0.003 M